Abbreviated Trp biosynthetic pathway showing  hypothetical branch point for camalexin biosynthesis
Biosynthesis of Camalexin from Tryptophan Pathway Intermediates  in Cell-Suspension Cultures of Arabidopsis. Michael Zook. Plant Physiol. 1998 Dec;118(4):1389-1393. PMC34755, F5

Abbreviated Trp biosynthetic pathway showing hypothetical branch point for camalexin biosynthesis. TSA, Trp synthase α-subunit; TSB, Trp synthase β-subunit.

Candidate Homo sapiens genes, from OCR of the figure and alias matching: PRDX2
